Kinetic measurements of one enzymatic reaction
Agkistrodon rhodostoma: L-amino-acid oxidase (EC 1.4.3.2).
  forward direction; rate law Michaelis-Menten; pH 8.5, 25 °C; kcat/Km(L-Norvaline) 4110 M^-1 s^-1, kcat 3.74 s^-1, concentration(unknown compound) 0.002 to 0.007 mg/ml, Km(L-Norvaline) 0.00091 M
Naja kaouthia: L-amino-acid oxidase (EC 1.4.3.2), P0C2D4. Source: Purification and properties of the L-amino acid oxidase from monocellate cobra (Naja naja kaouthia) venom (PMID 1612186).
  forward direction; tissue venom; rate law Michaelis-Menten; pH 8.5, 25 °C; concentration(unknown compound) 0.0024 mg/ml, Km(L-Norvaline) 0.00227 M, kcat 14.1 s^-1, kcat/Km(L-Norvaline) 6212 M^-1 s^-1
Ophiophagus hannah: L-amino-acid oxidase (EC 1.4.3.2).
  forward direction; rate law Michaelis-Menten; pH 8.5, 25 °C; concentration(unknown compound) 0.005 mg/ml, Km(L-Norvaline) 0.00067 M, kcat 59.5 s^-1, kcat/Km(L-Norvaline) 8.929e+04 M^-1 s^-1

Reaction: H2O + O2 + L-Norvaline <-> NH3 + H2O2 + 2-Oxopentanoate (SABIO-RK)